Porphyrin and chlorophyll metabolism in Xylella fastidiosa
Subsystem of Oliveira2022 - GSM Model of the Xylella fastidiosa’s_iMS508 (BioModels MODEL2205020002), a genome-scale metabolic model of Xylella fastidiosa. It holds 19 reactions and 14 genes.

reaction | equation | compartment | EC | gene rule | PMID
R02272__cytop: 5-Aminolevulinate<=>(S)-4-Amino-5-oxopentanoate | 5-Aminolevulinate <-> (S)-4-Amino-5-oxopentanoate | cytoplasmic | 5.4.3.8 | B9J09_RS03480 | -
R03222__perip: ProtoporphyrinogenIX+3Oxygen=>Protoporphyrin+3Hydrogenperoxide | 3 Oxygen + Protoporphyrinogen IX -> 3 Hydrogen peroxide + Protoporphyrin | periplasmic | 1.3.3.4 | B9J09_RS00885 | -
R00078__cytop: Oxygen+4Fe2++4H+=>4Fe3++2H2O | Oxygen + 4 Fe2+ + 4 H+ -> 4 Fe3+ + 2 H2O | cytoplasmic | 1.16.3.1 | B9J09_RS01735 | -
R00036__cytop: 25-Aminolevulinate=>Porphobilinogen+2H2O | 2 5-Aminolevulinate -> 2 H2O + Porphobilinogen | cytoplasmic | 4.2.1.24 | B9J09_RS03470 | -
R00084__cytop: 4Porphobilinogen+H2O=>Hydroxymethylbilane+4Ammonia | H2O + 4 Porphobilinogen -> 4 Ammonia + Hydroxymethylbilane | cytoplasmic | 2.5.1.61 | B9J09_RS06715 | -
R03166__cytop: Hydroxymethylbilane<=>UroporphyrinogenI+H2O | Hydroxymethylbilane <-> Uroporphyrinogen I + H2O | cytoplasmic | - | - | -
R04972__cytop: UroporphyrinogenI=>CoproporphyrinogenI+4CO2 | Uroporphyrinogen I -> 4 CO2 + Coproporphyrinogen I | cytoplasmic | 4.1.1.37 | B9J09_RS08070 | -
R03165__cytop: Hydroxymethylbilane=>UroporphyrinogenIII+H2O | Hydroxymethylbilane -> Uroporphyrinogen III + H2O | cytoplasmic | 4.2.1.75 | B9J09_RS06185 | -
R03194__cytop: 2S-Adenosyl-L-methionine+UroporphyrinogenIII=>2S-Adenosyl-L-homocysteine+Precorrin2 | 2 S-Adenosyl-L-methionine + Uroporphyrinogen III -> 2 S-Adenosyl-L-homocysteine + Precorrin 2 | cytoplasmic | 2.1.1.107 | B9J09_RS06190 or B9J09_RS10340 | -
R03947__cytop: Precorrin2+NAD+=>Sirohydrochlorin+NADH+H+ | NAD+ + Precorrin 2 -> Sirohydrochlorin + NADH + H+ | cytoplasmic | 1.3.1.76 | B9J09_RS10340 | -
R02864__cytop: Fe2++Sirohydrochlorin=>Siroheme+2H+ | Fe2+ + Sirohydrochlorin -> Siroheme + 2 H+ | cytoplasmic | 4.99.1.4 | B9J09_RS10340 | -
R03197__cytop: UroporphyrinogenIII=>CoproporphyrinogenIII+4CO2 | Uroporphyrinogen III -> Coproporphyrinogen III + 4 CO2 | cytoplasmic | 4.1.1.37 | B9J09_RS08070 | -
R03220__cytop: CoproporphyrinogenIII+Oxygen=>ProtoporphyrinogenIX+2CO2+2H2O | Oxygen + Coproporphyrinogen III -> 2 CO2 + 2 H2O + Protoporphyrinogen IX | cytoplasmic | 1.3.3.3 | hemF [B9J09_RS00075] | -
R03222__cytop: ProtoporphyrinogenIX+3Oxygen=>Protoporphyrin+3Hydrogenperoxide | 3 Oxygen + Protoporphyrinogen IX -> Protoporphyrin + 3 Hydrogen peroxide | cytoplasmic | 1.3.3.4 | B9J09_RS00885 | -
R00310__cytop: Protoporphyrin+Fe2+=>Heme+2H+ | Fe2+ + Protoporphyrin -> Heme + 2 H+ | cytoplasmic | 4.99.1.1 | B9J09_RS02230 | -
R07411__cytop: Heme+H2O+trans,trans-Farnesyldiphosphate<=>HemeO+Diphosphate | Heme + trans,trans-Farnesyl diphosphate + H2O <-> Diphosphate + Heme O | cytoplasmic | 2.5.1.141 | cyoE [B9J09_RS07960] | -
R07411__perip: Heme+H2O+trans,trans-Farnesyldiphosphate<=>HemeO+Diphosphate | H2O + Heme + trans,trans-Farnesyl diphosphate <-> Diphosphate + Heme O | periplasmic | 2.5.1.141 | cyoE [B9J09_RS07960] | -
R05578__cytop: tRNA(Glu)+L-Glutamate+ATP=>L-Glutamyl-tRNA(Glu)+Diphosphate+AMP | ATP + tRNA(Glu) + L-Glutamate -> Diphosphate + L-Glutamyl-tRNA(Glu) + AMP | cytoplasmic | 6.1.1.17, 6.1.1.24 | B9J09_RS10390 | -
R04109__cytop: L-Glutamyl-tRNA(Glu)+NADPH+H+=>(S)-4-Amino-5-oxopentanoate+tRNA(Glu)+NADP+ | NADPH + L-Glutamyl-tRNA(Glu) + H+ -> NADP+ + (S)-4-Amino-5-oxopentanoate + tRNA(Glu) | cytoplasmic | 1.2.1.70 | B9J09_RS11335 | -